Regulon: YOX1 regulon
Organism: Saccharomyces cerevisiae S288c
Source: YEASTRACT+ (part 2 of 2)
Targets: 1811 genes: 487 with DNA binding evidence, 1455 with expression evidence, 131 with both
Sign: positive means that the factor raises the gene's expression
Systematic name: YML027W
Product: Yox1p

FDO1, NDE1, CLN1, GAD1, HOR7, TPS3, YMR262W, CUE1, ADH2, SCW10, GAS1, ADH6, YRF1-6, PCL1, ADE12, YNL208W, CHS1, YGP1, YCK2, MFA2, YNL134C, FKH2, YNL058C, YNL057W, OCA2,
HHT2, HHF2, PBI2, PYP1, CIT1, ENB1, HPF1, RTC1, BSC6, VPS68, MCH4, SKM1, MSH2, ADH1, NBA1, MAM3, RPS15, CMK2, PLB3, ASE1, MSA1, CDC21, PIN2, IAH1, RGA1,
BAG7, SIA1, SER1, PTP2, MCP1, WTM2, WTM1, YOR342C, PUT4, ALD4, GDH1, YOR385W, CLN2, IQG1, SSO1, FLC1, CTI6, KIP2, PEP4, KES1, FRK1, YPL088W, HTC1, ALD6, CAM1,
HST2, CIT3, HAA1, TIF6, DSS4, MCM4, GLN1, RPN7, PIS1, CLB2, CTF4, NCE102, TPO3, TDA6, OPT2, BDH2, FLC2, CYC3, FUN26, SSA1, YAL004W, RFA1, KIN3, YBL111C, ATP1,
SEF1, MOH1, COR1, MCM2, ACH1, NTH2, GPI18, RCR1, HHF1, CHS2, ATP3, REG2, YBR053C, YRO2, TIP1, TAT1, ALG14, YBR071W, RDH54, YBR085C-A, POL30, ALY2, SCP160, PRY1, PRY3,
SMC3, YJL070C, GYP6, MHP1, YCR024C-B, YER053C-A, MCO10, MIN7, YCL022C, YEL032C-A, YHR137C-A, YLR120W-A

RNA-seq analysis - TF Over-expression vs WT (indirect evidence; Loll-Krippleber 2017, PMID 28916784). Strain BY4741. Condition: Grown to mid-log phase in SC–Ura with 2% raffinose, induced with 2% galactose, treated with 200 mM hydroxyurea (HU), and sampled after 2 h. pBY011-YOX1 vector vs. pBY011 control vector Transcription factor gene overexpresion. Genes negatively regulated (412):
YBR089W, PHO3, PHO5, AIM3, ICS2, CDC28, EHT1, FZO1, PGI1, BEM1, MCM7, PYC2, ALG7, ARO4, YBR287W, MIC10, KTA1, PDI1, GLK1, ATG22, GRX1, MXR2, HIS4, KCC4, YCP4,
CIT2, PMP1, SYP1, RPS14A, PHO87, HCM1, ABP1, KIN82, PHO13, GYP7, HO, GDH2, GLT1, CDC9, CMR1, YDL144C, RGT2, STF1, PCL2, DUN1, MCD1, RMD1, PST2, MRH1, ARO3,
ENA5, ENA2, ENA1, TPI1, PST1, SED1, AFR1, SSS1, MSH6, ARO1, SWI5, KGD2, RVB1, HST4, HTA1, SIR4, YDR248C, CCC2, GIC2, YPR1, RGA2, ARO10, HPT1, YHP1, PPN1,
MFA1, PLM2, SAM2, GIN4, YEL073C, DLD3, HPA3, SIT1, GDA1, UTR2, MCM3, VMA3, MNN1, PMI40, ISC1, PRO3, YAT2, SAH1, FCY2, ICL1, VTC1, ALD5, RAD51, SWI4, SCC4,
SPI1, YER158C, RPH1, YFL065C, ALR2, SWP82, SEC53, LPD1, BNA6, ARO8, MCM6, EMP24, MPT5, RAD54, GPG1, CDC20, HNM1, OCH1, PNC1, ALK1, PMA1, STF2, YGR017W, YGR018C, VHT1,
ROM1, PIL1, DBF2, CLB1, CLB6, SKN1, ECL1, RNR4, CRH1, HIP1, TDH3, PDX1, ADE3, TDA10, BNS1, YHB1, PFK1, RIE1, ENO1, SCW4, MAL12, YRF1-3, YHL049C, ARN1, MUP3,
WSC4, RIM101, YHL026C, RIM4, GPA1, STP2, ARG4, YHR020W, MYO1, VMA10, PPE1, CIA2, ARO9, CHS7, SKG6, SPO12, RTT107, YHR218W, CSS1, AIM20, SLN1, COX5B, PFK26, RNR3, FIS1,
ARC15, YIL055C, ATG45, VID28, IRC24, HYR1, REE1, RFA3, CPS1, HAL5, FMP33, HSP150, CIS3, FAR1, SSY5, INO1, NCA3, ASF1, GSH1, MHO1, ILV3, RBH2, CYC1, OPI3, BUD4,
IME1, SFC1, DMO1, BAT2, JEN1, ASH1, SPE1, PIR3, ELF1, MYO3, RAD27, GFA1, APE1, CWP2, VMA5, MSN4, FBA1, GAP1, UTH1, RPS21A, CCP1, MTD1, SRL3, MMP1, HSP104,
YLR001C, NSE1, ADE16, SMF3, MNL2, RAX2, GAA1, CCW12, YPS1, YPS3, ACE2, PUT1, MMR1, NCW2, TUB4, THI7, FAR10, NDL1, GSY2, YCS4, PIG1, MCM5, YLR297W, EXG1, ACO1,
ATG39, FKS1, BUD8, TAL1, ATG23, IMD3, YLR464W, YML131W, ERG13, YML119W, COQ5, UFO1, TEM1, YMD8, TSA1, CDC5, PLB1, EIS1, HOF1, ARG80, AAC1, YMR103C, YPK2, NCW1, EPO1,
FDO1, NDE1, CLN1, GAD1, HOR7, TPS3, YMR262W, CUE1, ADH2, SCW10, GAS1, ADH6, YRF1-6, PCL1, ADE12, YNL208W, CHS1, YGP1, YCK2, MFA2, YNL134C, FKH2, YNL058C, YNL057W, OCA2,
HHT2, HHF2, PBI2, PYP1, CIT1, ENB1, HPF1, RTC1, BSC6, VPS68, MCH4, SKM1, MSH2, ADH1, NBA1, MAM3, RPS15, CMK2, PLB3, ASE1, MSA1, CDC21, PIN2, IAH1, RGA1,
BAG7, SIA1, SER1, PTP2, MCP1, WTM2, WTM1, YOR342C, PUT4, ALD4, GDH1, YOR385W, CLN2, IQG1, SSO1, FLC1, CTI6, KIP2, PEP4, KES1, FRK1, YPL088W, HTC1, ALD6, CAM1,
HST2, CIT3, HAA1, TIF6, DSS4, MCM4, GLN1, RPN7, PIS1, CLB2, CTF4, NCE102, TPO3, TDA6, OPT2, BDH2, FLC2, CYC3, FUN26, SSA1, YAL004W, RFA1, KIN3, YBL111C, ATP1,
SEF1, MOH1, COR1, MCM2, ACH1, NTH2, GPI18, RCR1, HHF1, CHS2, ATP3, REG2, YBR053C, YRO2, TIP1, TAT1, ALG14, YBR071W, RDH54, YBR085C-A, POL30, ALY2, SCP160, PRY1, PRY3,
SMC3, YJL070C, GYP6, MHP1, YCR024C-B, YER053C-A, MCO10, MIN7, YCL022C, YEL032C-A, YHR137C-A, YLR120W-A

RNA-seq analysis - TF Over-expression vs WT (indirect evidence; Loll-Krippleber 2017, PMID 28916784). Strain BY4741. Condition: Wild-type and mutant strains were grown in YPAD at 30 °C to A₆₀₀ = 1.0–1.2, shifted to 30 or 36 °C by mixing with prewarmed medium, incubated for 45 min, and then harvested. Transcription factor gene inactivation at 36 °C. Genes negatively regulated (71):
PHO3, PDI1, PGK1, YCR013C, HSP30, ARE1, YIH1, RSA4, NOP1, ENA5, ENA2, ENA1, KAP123, FTR1, COS12, FZF1, TRP5, STT3, LEU1, PMA1, MSB2, RNR4, CRH1, ENO1, COS8,
NCP1, SKG6, ENO2, BAT1, SUC2, SIM1, GPP1, RPL2B, FLO11, PHO90, TDH2, ILV3, RPL17A, OAC1, UTH1, TPO1, PDC1, YPS3, ACS2, EXG1, ILV5, SEC61, INA1, CAR2, ERG13,
IMD4, FET3, ILV2, PFK2, LCB1, GAS1, DBP2, SUN4, HPF1, ADH1, RPS15, GAS5, EFT1, PDR5, WTM1, FIT3, NOC4, CDC19, CYS3, PRY3, YAL037C-B

RNA-seq analysis - TF Over-expression vs WT (indirect evidence; Loll-Krippleber 2017, PMID 28916784). Strain BY4741. Condition: Alkali / abortive alkali phase (day 13): Giant colonies grown on GM solid agar (1% yeast extract, 3% glycerol, 2% agar, 30 mM CaCl2) at room temperature; colonies harvested at day 13, corresponding to the fully developed alkali phase in WT and the abortive alkali phase in the sok2 deletion mutant. Genes negatively regulated (526):
PHO3, PHO5, AIM3, ICS2, CDC28, SMY2, FZO1, RPS9B, BEM1, MCM7, COS111, PYC2, RIF1, PPS1, YBR287W, CTP1, SPB1, PDI1, GLK1, ATG22, KCC4, YCP4, YCR018C-A, PMP1, SYP1,
TAF2, HCM1, ABP1, HMRA1, PHO13, SSB1, HO, GDH2, GLT1, NOP14, CCT4, RGT2, RPL41B, STF1, PCL2, CDC48, DUN1, PRM7, MCD1, RMD1, GAL3, PST2, MRH1, ARO3, ENA5,
TPI1, PST1, SED1, AFR1, ARO1, SWI5, KGD2, SCC2, RVB1, HST4, RKM2, GCD6, HTB1, HTA1, SIR4, DIN7, ATP5, BFR2, GIC2, RQC1, ATP22, CNL1, YPR1, RGA2, ARO10,
EFT2, HPT1, HKR1, YDR433W, YHP1, PPN1, TSA2, MFA1, RMT2, KRE2, ITR1, PLM2, SAM2, GIN4, URC2, HLR1, HSP31, YEL073C, HPA3, SIT1, POL5, FRD1, UTR2, MCM3, VMA3,
MNN1, ZRG8, TPA1, FCY2, RNR1, ALD5, RAD51, SWI4, EMP65, FTR1, YER158C, BUR6, RPH1, YRF1-2, YFL064C, DAK2, ALR2, SWP82, LPD1, SMC1, LOC1, SMC2, COS12, RTF1, VRG4,
VAM7, ARO8, MCM6, MPT5, RAD54, RCK1, RPS2, GPG1, ARO5, CDC20, NSA1, HNM1, OCH1, RPL24A, RPL30, ALK1, PMA1, YGR017W, RME1, FMP48, VHT1, ROM1, PIL1, UTP22, DBF2,
NOP7, CLB1, CLB6, RPS23A, SKN1, ECL1, RPL24B, CYS4, CHO2, YGR160W, ERG1, ATF2, RNR4, HGH1, CRH1, HIP1, PDX1, MVB12, SMI1, BNS1, PHO81, YHB1, PFK1, RIE1, ENO1,
YTA7, SCW4, PXR1, YRF1-3, YHL049C, ARN1, EFM1, SBP1, WSC4, RIM101, YHL026C, RIM4, GPA1, ERG11, YHR020W, MYO1, RPN1, VMA10, INM1, PPE1, ARO9, RPL42B, CHS7, SKG6, SPO12,
OYE2, RIX1, YHR218W, CSS1, NDC80, COX5B, PFK26, LYS12, RNR3, YIL055C, ATG45, HYR1, ACO2, CPS1, PIR5, HSP150, CIS3, FAR1, SSY5, URA2, ALB1, NCA3, ASF1, CCT7, GSH1,
RNR2, POL31, BUD4, ATP2, BAT2, ASH1, SPE1, FAS1, EBP2, PIR3, APE2, MYO3, GFA1, APE1, CWP2, YKL083W, RRP14, VMA5, LHS1, MSN4, FBA1, DEF1, MET14, UTH1, DYN1,
RPS21A, MSA2, PXL1, YLL067C, YLL066C, HSU1, YLL053C, AQY2, UBI4, HSP104, YLR001C, RLP24, ADE16, SMF3, MNL2, RPL22A, BUD28, BUD20, RAX2, SMC4, YPS3, DIP2, ZRT2, ACE2, YLR162W,
SEC10, CBF5, MMR1, NCW2, NOP56, YLR198C, TUB4, FRE1, IFH1, THI7, FAR10, YEF3, NDL1, HAP1, GSY2, NEJ1, PIG1, MCM5, YLR297W, EXG1, ACO1, IMH1, ATG39, RPS25B, SGD1,
YLR339C, FKS1, LUG1, BUD8, CCW14, UTP21, VIP1, ATG23, IMD3, FMP27, YML133C, YML131W, ERG13, YML119W, BUL2, COQ5, UTP14, UFO1, FPR3, TCB3, TEM1, GIS4, CDC5, PLB2, PLB1,
HXT2, BUD22, EIS1, HOF1, NCW1, EPO1, RPL13B, FDO1, NDE1, RTP1, YMR196W, CLN1, GAD1, HOR7, TPS3, RSN1, ADH2, YMR304C-A, SCW10, FKS3, NIP1, ADH6, FET4, YRF1-6, PFA3,
CAF120, ADE12, CHS1, UBP10, IPI3, RPL42A, YGP1, YNL146W, MFA2, AAH1, YNL134C, TOP2, IMP4, FKH2, RPL9B, SUN4, YNL058C, YNL057W, OCA2, BOP3, PBI2, PYP1, RLP7, NRM1, HPF1,
ZPS1, RTC1, BSC6, ALR1, VPS68, MDH2, MCH4, SKM1, ADH1, ATP19, NBA1, NUF2, NOP12, PLB3, IZH2, RRP6, ETT1, YOR062C, MSA1, CDC21, RKI1, PIN2, YOR105W, RPT5, IAH1,
RGA1, BAG7, SIA1, GSP2, SLK19, BFR1, MGM1, WTM2, WTM1, NAT5, VPH1, TPO4, MOD5, SNF2, ISW2, TEA1, YOR342C, TYE7, PUT4, VTS1, GDH1, FIT2, YRF1-7, IQG1, SSO1,
FAS2, NEW1, FLC1, CTI6, PET20, KIP2, PEP4, KES1, FRK1, YPL088W, MOT1, ATP4, YPL068C, HTC1, RGL1, ALD6, PDR12, NOP4, RMI1, RRP12, RQC2, YPR002C-A, HAA1, RPA135, TIF6,
MCM4, GLN1, SPE3, MED1, MRD1, CLB2, CTF4, ASN1, NCE102, TPO3, TDA6, GPH1, SGV1, GDB1, OPT2, YPR203W, CLN3, FUN26, SSA1, KIN3, YBL111C, ATP1, RPL32, SEF1, MOH1,
RRT1, COR1, MCM2, RRN6, ECM15, NTH2, GPI18, RCR1, HHF1, HMT1, CHS2, YBR053C, YRO2, TIP1, TAT1, ALG14, YBR071W, HSP26, RDH54, YBR085C-A, ALY2, IML2, SCP160, PRY1, PRY3,
SMC3, MTR4, GYP6, NUP192, YCR024C-B, LYS20, YER053C-A, CMI7, LYS21, YLR154W-E, YLR154W-F, TAR1, YLR154W-B, YLR154C-G, YLR342W-A, MCO10, MIN7, YCL022C, YEL032C-A, YER158W-A, YGL123C-A, YJL026C-A, YLR120W-A, YLR154W-A, YMR307C-A,
YPL283W-B

RNA-seq analysis - TF Over-expression vs WT (indirect evidence; Loll-Krippleber 2017, PMID 28916784). Strain BY4741. Condition: Grown to mid-logarithmic phase in synthetic complete medium lacking uracil and containing 2% raffinose as unique carbon source. pBY011-YOX1 vector vs. pBY011 control vector Transcription factor gene overexpresion. Genes negatively regulated (71):
PHO3, PDI1, PGK1, YCR013C, HSP30, ARE1, YIH1, RSA4, NOP1, ENA5, ENA2, ENA1, KAP123, FTR1, COS12, FZF1, TRP5, STT3, LEU1, PMA1, MSB2, RNR4, CRH1, ENO1, COS8,
NCP1, SKG6, ENO2, BAT1, SUC2, SIM1, GPP1, RPL2B, FLO11, PHO90, TDH2, ILV3, RPL17A, OAC1, UTH1, TPO1, PDC1, YPS3, ACS2, EXG1, ILV5, SEC61, INA1, CAR2, ERG13,
IMD4, FET3, ILV2, PFK2, LCB1, GAS1, DBP2, SUN4, HPF1, ADH1, RPS15, GAS5, EFT1, PDR5, WTM1, FIT3, NOC4, CDC19, CYS3, PRY3, YAL037C-B

RNA-seq analysis - TF Over-expression vs WT (indirect evidence; Loll-Krippleber 2017, PMID 28916784). Strain BY4741. Condition: Grown to mid-log phase in SC–Ura with 2% raffinose, induced with 2% galactose, treated with 200 mM hydroxyurea (HU), and sampled after 4 h. pBY011-YOX1 vector vs. pBY011 control vector Transcription factor gene overexpresion. Genes negatively regulated (526):
PHO3, PHO5, AIM3, ICS2, CDC28, SMY2, FZO1, RPS9B, BEM1, MCM7, COS111, PYC2, RIF1, PPS1, YBR287W, CTP1, SPB1, PDI1, GLK1, ATG22, KCC4, YCP4, YCR018C-A, PMP1, SYP1,
TAF2, HCM1, ABP1, HMRA1, PHO13, SSB1, HO, GDH2, GLT1, NOP14, CCT4, RGT2, RPL41B, STF1, PCL2, CDC48, DUN1, PRM7, MCD1, RMD1, GAL3, PST2, MRH1, ARO3, ENA5,
TPI1, PST1, SED1, AFR1, ARO1, SWI5, KGD2, SCC2, RVB1, HST4, RKM2, GCD6, HTB1, HTA1, SIR4, DIN7, ATP5, BFR2, GIC2, RQC1, ATP22, CNL1, YPR1, RGA2, ARO10,
EFT2, HPT1, HKR1, YDR433W, YHP1, PPN1, TSA2, MFA1, RMT2, KRE2, ITR1, PLM2, SAM2, GIN4, URC2, HLR1, HSP31, YEL073C, HPA3, SIT1, POL5, FRD1, UTR2, MCM3, VMA3,
MNN1, ZRG8, TPA1, FCY2, RNR1, ALD5, RAD51, SWI4, EMP65, FTR1, YER158C, BUR6, RPH1, YRF1-2, YFL064C, DAK2, ALR2, SWP82, LPD1, SMC1, LOC1, SMC2, COS12, RTF1, VRG4,
VAM7, ARO8, MCM6, MPT5, RAD54, RCK1, RPS2, GPG1, ARO5, CDC20, NSA1, HNM1, OCH1, RPL24A, RPL30, ALK1, PMA1, YGR017W, RME1, FMP48, VHT1, ROM1, PIL1, UTP22, DBF2,
NOP7, CLB1, CLB6, RPS23A, SKN1, ECL1, RPL24B, CYS4, CHO2, YGR160W, ERG1, ATF2, RNR4, HGH1, CRH1, HIP1, PDX1, MVB12, SMI1, BNS1, PHO81, YHB1, PFK1, RIE1, ENO1,
YTA7, SCW4, PXR1, YRF1-3, YHL049C, ARN1, EFM1, SBP1, WSC4, RIM101, YHL026C, RIM4, GPA1, ERG11, YHR020W, MYO1, RPN1, VMA10, INM1, PPE1, ARO9, RPL42B, CHS7, SKG6, SPO12,
OYE2, RIX1, YHR218W, CSS1, NDC80, COX5B, PFK26, LYS12, RNR3, YIL055C, ATG45, HYR1, ACO2, CPS1, PIR5, HSP150, CIS3, FAR1, SSY5, URA2, ALB1, NCA3, ASF1, CCT7, GSH1,
RNR2, POL31, BUD4, ATP2, BAT2, ASH1, SPE1, FAS1, EBP2, PIR3, APE2, MYO3, GFA1, APE1, CWP2, YKL083W, RRP14, VMA5, LHS1, MSN4, FBA1, DEF1, MET14, UTH1, DYN1,
RPS21A, MSA2, PXL1, YLL067C, YLL066C, HSU1, YLL053C, AQY2, UBI4, HSP104, YLR001C, RLP24, ADE16, SMF3, MNL2, RPL22A, BUD28, BUD20, RAX2, SMC4, YPS3, DIP2, ZRT2, ACE2, YLR162W,
SEC10, CBF5, MMR1, NCW2, NOP56, YLR198C, TUB4, FRE1, IFH1, THI7, FAR10, YEF3, NDL1, HAP1, GSY2, NEJ1, PIG1, MCM5, YLR297W, EXG1, ACO1, IMH1, ATG39, RPS25B, SGD1,
YLR339C, FKS1, LUG1, BUD8, CCW14, UTP21, VIP1, ATG23, IMD3, FMP27, YML133C, YML131W, ERG13, YML119W, BUL2, COQ5, UTP14, UFO1, FPR3, TCB3, TEM1, GIS4, CDC5, PLB2, PLB1,
HXT2, BUD22, EIS1, HOF1, NCW1, EPO1, RPL13B, FDO1, NDE1, RTP1, YMR196W, CLN1, GAD1, HOR7, TPS3, RSN1, ADH2, YMR304C-A, SCW10, FKS3, NIP1, ADH6, FET4, YRF1-6, PFA3,
CAF120, ADE12, CHS1, UBP10, IPI3, RPL42A, YGP1, YNL146W, MFA2, AAH1, YNL134C, TOP2, IMP4, FKH2, RPL9B, SUN4, YNL058C, YNL057W, OCA2, BOP3, PBI2, PYP1, RLP7, NRM1, HPF1,
ZPS1, RTC1, BSC6, ALR1, VPS68, MDH2, MCH4, SKM1, ADH1, ATP19, NBA1, NUF2, NOP12, PLB3, IZH2, RRP6, ETT1, YOR062C, MSA1, CDC21, RKI1, PIN2, YOR105W, RPT5, IAH1,
RGA1, BAG7, SIA1, GSP2, SLK19, BFR1, MGM1, WTM2, WTM1, NAT5, VPH1, TPO4, MOD5, SNF2, ISW2, TEA1, YOR342C, TYE7, PUT4, VTS1, GDH1, FIT2, YRF1-7, IQG1, SSO1,
FAS2, NEW1, FLC1, CTI6, PET20, KIP2, PEP4, KES1, FRK1, YPL088W, MOT1, ATP4, YPL068C, HTC1, RGL1, ALD6, PDR12, NOP4, RMI1, RRP12, RQC2, YPR002C-A, HAA1, RPA135, TIF6,
MCM4, GLN1, SPE3, MED1, MRD1, CLB2, CTF4, ASN1, NCE102, TPO3, TDA6, GPH1, SGV1, GDB1, OPT2, YPR203W, CLN3, FUN26, SSA1, KIN3, YBL111C, ATP1, RPL32, SEF1, MOH1,
RRT1, COR1, MCM2, RRN6, ECM15, NTH2, GPI18, RCR1, HHF1, HMT1, CHS2, YBR053C, YRO2, TIP1, TAT1, ALG14, YBR071W, HSP26, RDH54, YBR085C-A, ALY2, IML2, SCP160, PRY1, PRY3,
SMC3, MTR4, GYP6, NUP192, YCR024C-B, LYS20, YER053C-A, CMI7, LYS21, YLR154W-E, YLR154W-F, TAR1, YLR154W-B, YLR154C-G, YLR342W-A, MCO10, MIN7, YCL022C, YEL032C-A, YER158W-A, YGL123C-A, YJL026C-A, YLR120W-A, YLR154W-A, YMR307C-A,
YPL283W-B

RNA-seq analysis - TF Over-expression vs WT (indirect evidence; Loll-Krippleber 2017, PMID 28916784). Strain BY4741. Condition: Neutral phase (day 11): Giant colonies grown on GM solid agar (1% yeast extract, 3% glycerol, 2% agar, 30 mM CaCl2) at room temperature; colonies harvested at day 11, corresponding to the neutral phase. Genes positively regulated (189):
FES1, RAD16, AMN1, AAG1, KAR4, POF1, FUS1, HBN1, PGS1, HSP30, FIG2, SOR2, LRG1, PRR2, PSA1, YDL050C, KNH1, STP4, PRM7, BSC1, YDL023C, GPD1, GCV1, GIS1, YDR124W,
HSP42, UPC2, ADR1, YDR222W, PRP42, MOR1, PDR15, PUF6, RBA50, HSP31, STL1, FDC1, YDR544C, CYC7, ANP1, MTC7, SNU13, TIR1, GPP2, PTP3, DSE1, COM2, RPL22B, EPL1, BLM10,
DUG1, IRC7, ADH4, SUT1, MON1, PYC1, RIM8, MSB2, GSC2, KSS1, ERG25, CTT1, ASK10, MEP1, BTN2, NSR1, YGR160W, YGR182C, ZPR1, BRF1, TNA1, FSH1, YHR049C-A, YHR054C, PCL5,
STE12, HXT5, DSE2, PEX18, POT1, REV7, SGA1, VHR1, BAR1, TIR3, YJL213W, ELO1, UTP10, RPC17, SOR1, URA1, MNN4, FAT3, KTI12, CWP1, PRY2, DAL80, YKR041W, YKR075C, SRP40,
PTR2, NFG1, ERG3, ALT1, YLR108C, SAM1, CTS1, INA1, SST2, NTE1, IMD4, CYB2, PRM6, PRP39, YOX1, ERG5, SOK2, FET3, ISF1, RRB1, GAT2, TPP1, DDR48, YMR173W-A, YMR181C,
RGM1, HSC82, GCV2, RRP5, ZRC1, TDA1, SNO4, GOR1, PSY2, DBP2, AQR1, YNR014W, AGA1, MAN2, GRE2, YOL150C, ARG8, ZEO1, NDJ1, GPD2, CIN5, TMC1, BUD21, PDR5, PNS1,
MCT1, HRK1, PDR10, YOR338W, YOR389W, SAM4, DIP5, HSP82, USV1, GUP2, SSE1, BTS1, CMR3, SMK1, ROX1, COX2, Q0297, BDH1, ACS1, MYO4, BUD14, BNA4, FUI1, URA7, YBL028C,
FUS3, GAL7, NRG2, BAP2, TEC1, MIS1, ARG3, ZAP1, YHR007C-A, YLR285C-A, AAP1, YDR524W-C, YKR075W-A, YLR286W-A

RNA-seq analysis - TF Over-expression vs WT (indirect evidence; Loll-Krippleber 2017, PMID 28916784). Strain BY4741. Condition: Grown to mid-log phase in SC–Ura with 2% raffinose, induced with 2% galactose, treated with 200 mM hydroxyurea (HU), and sampled after 2 h. pBY011-YOX1 vector vs. pBY011 control vector Transcription factor gene overexpresion. Genes positively regulated (189):
FES1, RAD16, AMN1, AAG1, KAR4, POF1, FUS1, HBN1, PGS1, HSP30, FIG2, SOR2, LRG1, PRR2, PSA1, YDL050C, KNH1, STP4, PRM7, BSC1, YDL023C, GPD1, GCV1, GIS1, YDR124W,
HSP42, UPC2, ADR1, YDR222W, PRP42, MOR1, PDR15, PUF6, RBA50, HSP31, STL1, FDC1, YDR544C, CYC7, ANP1, MTC7, SNU13, TIR1, GPP2, PTP3, DSE1, COM2, RPL22B, EPL1, BLM10,
DUG1, IRC7, ADH4, SUT1, MON1, PYC1, RIM8, MSB2, GSC2, KSS1, ERG25, CTT1, ASK10, MEP1, BTN2, NSR1, YGR160W, YGR182C, ZPR1, BRF1, TNA1, FSH1, YHR049C-A, YHR054C, PCL5,
STE12, HXT5, DSE2, PEX18, POT1, REV7, SGA1, VHR1, BAR1, TIR3, YJL213W, ELO1, UTP10, RPC17, SOR1, URA1, MNN4, FAT3, KTI12, CWP1, PRY2, DAL80, YKR041W, YKR075C, SRP40,
PTR2, NFG1, ERG3, ALT1, YLR108C, SAM1, CTS1, INA1, SST2, NTE1, IMD4, CYB2, PRM6, PRP39, YOX1, ERG5, SOK2, FET3, ISF1, RRB1, GAT2, TPP1, DDR48, YMR173W-A, YMR181C,
RGM1, HSC82, GCV2, RRP5, ZRC1, TDA1, SNO4, GOR1, PSY2, DBP2, AQR1, YNR014W, AGA1, MAN2, GRE2, YOL150C, ARG8, ZEO1, NDJ1, GPD2, CIN5, TMC1, BUD21, PDR5, PNS1,
MCT1, HRK1, PDR10, YOR338W, YOR389W, SAM4, DIP5, HSP82, USV1, GUP2, SSE1, BTS1, CMR3, SMK1, ROX1, COX2, Q0297, BDH1, ACS1, MYO4, BUD14, BNA4, FUI1, URA7, YBL028C,
FUS3, GAL7, NRG2, BAP2, TEC1, MIS1, ARG3, ZAP1, YHR007C-A, YLR285C-A, AAP1, YDR524W-C, YKR075W-A, YLR286W-A

RNA-seq analysis - TF Over-expression vs WT (indirect evidence; Loll-Krippleber 2017, PMID 28916784). Strain BY4741. Condition: Wild-type and mutant strains were grown in YPAD at 30 °C to A₆₀₀ = 1.0–1.2, shifted to 30 or 36 °C by mixing with prewarmed medium, incubated for 45 min, and then harvested. Transcription factor gene inactivation at 36 °C. Genes positively regulated (91):
AME1, HAB1, FYV5, ADY2, HMRA1, GDH2, YDL158C, RPN5, STF1, MRK1, COX9, MAF1, PAA1, ARO10, YRF1-1, CYC7, POX1, YGL188C, ERV14, STF2, RPS25A, YGR067C, ROM1, YGR182C, PET54,
MPC3, COX6, RPL42B, MRPL6, COX5B, RGI2, MRPL49, EAF6, STE18, SFC1, URA1, SRP102, MRP8, YNK1, YKL066W, GPX1, AIM29, COX12, IDP2, CMG1, RPS30A, TMA10, FBP1, URA4, YML090W,
YOX1, RPS17A, YNL303W, YNL194C, RHO5, MRP35, TOM7, EGO4, MDH2, MHF1, ATP19, RRT8, YOR289W, PUT4, YIG1, OXR1, PXA1, INA17, RET3, ATP20, MRP2, COX1, COX2, BDH2, CMC2,
ECM13, LSM2, REG2, YBR085C-A, SIP4, YHR007C-A, YLR154W-F, TAR1, YLR154W-B, YLR154C-G, YLR264C-A, GIP2, MRA1, YFL031C-A, YHR052W-A, YLR154W-A

RNA-seq analysis - TF Over-expression vs WT (indirect evidence; Loll-Krippleber 2017, PMID 28916784). Strain BY4741. Condition: Grown to mid-logarithmic phase in synthetic complete medium lacking uracil and containing 2% raffinose as unique carbon source. pBY011-YOX1 vector vs. pBY011 control vector Transcription factor gene overexpresion. Genes positively regulated (91):
AME1, HAB1, FYV5, ADY2, HMRA1, GDH2, YDL158C, RPN5, STF1, MRK1, COX9, MAF1, PAA1, ARO10, YRF1-1, CYC7, POX1, YGL188C, ERV14, STF2, RPS25A, YGR067C, ROM1, YGR182C, PET54,
MPC3, COX6, RPL42B, MRPL6, COX5B, RGI2, MRPL49, EAF6, STE18, SFC1, URA1, SRP102, MRP8, YNK1, YKL066W, GPX1, AIM29, COX12, IDP2, CMG1, RPS30A, TMA10, FBP1, URA4, YML090W,
YOX1, RPS17A, YNL303W, YNL194C, RHO5, MRP35, TOM7, EGO4, MDH2, MHF1, ATP19, RRT8, YOR289W, PUT4, YIG1, OXR1, PXA1, INA17, RET3, ATP20, MRP2, COX1, COX2, BDH2, CMC2,
ECM13, LSM2, REG2, YBR085C-A, SIP4, YHR007C-A, YLR154W-F, TAR1, YLR154W-B, YLR154C-G, YLR264C-A, GIP2, MRA1, YFL031C-A, YHR052W-A, YLR154W-A
